Relations of Homo sapiens GEN1 in Comparative Toxicogenomics Database, through Pathway Commons

GEN1 is affected by 2,2',4,4'-Tetrabromodiphenyl ether [PMID 23146750, 31826744]; Dasatinib [PMID 20579391]; FR900359 [PMID 37730182]; Resveratrol [PMID 23557933]; aflatoxin B1 [PMID 27153756]; aflatoxin M1 [PMID 30928695]; avobenzone [PMID 31016361]; azoxystrobin [PMID 33512557]; benzo[a]pyrene [PMID 32234424]; butanal [PMID 26079696]; calcitriol [PMID 21592394]; cisplatin [PMID 27392435, 30871063]; cyclosporin A [PMID 25562108]; doxorubicin [PMID 24980922]; hydroxyurea [PMID 24980922]; leflunomide [PMID 28988120]; methyl methanesulfonate [PMID 23649840, 24980922]; methylmercury chloride [PMID 28001369]; paracetamol [PMID 22230336, 33387578]; perfluorooctane-1-sulfonic acid [PMID 27153767]; picoxystrobin [PMID 33512557]; rotenone [PMID 33512557]; testosterone [PMID 21592394]; trichostatin A [PMID 26272509]; urethane [PMID 28818685].
GEN1 is affected by valproic acid [PMID 29154799].